A compound

Properties
Formula: C10H18O5S
Exact mass: 250.0875
Mol weight: 250.31

Reactions
2-(5'-Methylthio)pentylmalic acid <=> this compound (R08634, EC 4.2.1.170)
this compound + NAD+ <=> 2-Oxo-8-methylthiooctanoic acid + CO2 + NADH + H+ (R08636, EC 1.1.1.-)

Pathways
2-Oxocarboxylic acid metabolism (map01210)

Name of this compound: 3-(5'-Methylthio)pentylmalic acid
KEGG compound C17223
Also called: 3-(5'-Methylthio)pentylmalate

Cross-references
PubChem: 96023631
ChEBI: 80970
NIKKAJI: J2.806.004A
